thrR regulon
Bacillus subtilis 168, SubtiWiki

transcription repressor  of threonine biosynthetic genes

Regulator gene: transcriptional repressor of operons hom-thrCB and thrD
Function: control of threonine biosynthesis
Locus: BSU_27910
References: PMID 27260660

Repressed targets (4):
- thrD (BSU_03790), aspartokinase III
Operon hom-thrC-thrB
  - hom (BSU_32260), homoserine dehydrogenase (NADPH)
  - thrC (BSU_32250), threonine synthase
  - thrB (BSU_32240), homoserine kinase
